Compound: Amlodipine
KEGG compound C06825

Properties
- Formula: C20H25ClN2O5
- Exact mass: 408.1452
- Mol weight: 408.8759

Comment
- Same as: D07450

Cross-references
- CAS: 88150-42-9
- PubChem: 9043
- ChEBI: 2668
- NIKKAJI: J33.383B
